G0 and Early G1

Organism: Homo sapiens
Source: Reactome R-HSA-1538133

In G0 and early G1 in quiescent cells, p130 (RBL2) bound to E2F4 or E2F5 and either DP1 or DP2, associates with the MuvB complex, forming an evolutionarily conserved DREAM complex, that represses transcription of cell cycle genes. During early G1 phase in actively cycling cells, p107 (RBL1) forms a complex with E2F4 and DP1 or DP2 and represses transcription of E2F target genes. Both p130 (RBL2) and p107 (RBL1) repress transcription of E2F targets through recruiting histone deacetylase HDAC1, possibly in complex with other chromatin modifying enzymes, to E2F-regulated promoters. Expression of p107 (RBL1) is cell cycle regulated, with its levels peaking in late G1 and S phase. Although p107 (RBL1) is phosphorylated by cyclin D assocaited kinases during late G1 phase, a small pool of p107 (RBL1) is thought to be present throughout G1 and S phase, and could be involved in fine tuning the transcription of S-phase genes. This is supported by studies showing that unlike RB1 and p130 (RBL2), which are able to induce G1 arrest when over-expressed, p107 (RBL1) over-expression can arrest the cell cycle in both G1 and S phase. For recent reviews on the function of p107, p130 and pocket proteins in general, please refer to Wirt and Sage, 2010, MacPherson 2008 and Cobrinik 2005.
Evidence (PubMed): 18489754, 15838516, 20359370

Parent pathway: Mitotic G1 phase and G1/S transition
Contains the pathways:
- Transcription of E2F targets under negative control by DREAM complex
- Transcription of E2F targets under negative control by p107 (RBL1) and p130 (RBL2) in complex with HDAC1

Steps, following the curated links (steps without a link are placed after those that make their inputs):

Reaction 1: Phosphorylation of LIN52 component of MuvB by DYRK1A
Inputs: MuvB complex + ATP
Outputs: ADP + p-MuvB complex
Compartment: nucleoplasm
Catalysed by: DYRK1A, protein serine/threonine kinase activity (EC 2.7.11.-)
LIN52 subunit of MuvB complex is phosphorylated by the protein kinase DYRK1A on the serine residue S28, promoting association of MuvB with p130 (RBL2). From model organism studies, DYRK proteins are known to function in cell cycle regulation, differentiation and stress response.
Where:
  MuvB complex = complex of RBBP4, LIN52, LIN37, LIN54, LIN9
  p-MuvB complex = complex of p-S28-LIN52, RBBP4, LIN37, LIN54, LIN9
  p-S28-LIN52: with O-phospho-L-serine at 28
Evidence (PubMed): 21498570
Leads to: step 2

Reaction 2: p130 (RBL2) associates with MuvB to form DREAM complex
Inputs: p130:E2F4/5:DP1/2 + p-MuvB complex
Outputs: DREAM complex
Compartment: nucleoplasm
In G0 and early G1, p130 (RBL2) bound to E2F4 or E2F5 and DP1 or DP2 associates with the MuvB complex, consisting of LIN9, LIN37, LIN52, LIN54 and RBBP4 to form evolutionarily conserved DREAM complex. Phosphorylation of LIN52 on serine residue S28 is critical for association of MuvB complex with p130 (RBL2).
Where:
  p130:E2F4/5:DP1/2 = complex of TFDP1,TFDP2, RBL2, E2F4/5
  TFDP1,TFDP2 = any of TFDP1, TFDP2
  E2F4/5 = any of E2F4, E2F5
  DREAM complex = complex of p130:E2F4/5:DP1/2, p-MuvB complex
Evidence (PubMed): 17531812, 21498570
Leads to: Transcription of E2F targets under negative control by DREAM complex
Leads on, in another pathway, to: DREAM complex binds the CDC25A gene promoter (in Transcription of E2F targets under negative control by DREAM complex); DREAM complex binds the PCNA gene promoter (in Transcription of E2F targets under negative control by DREAM complex); DREAM complex binds the CDC6 gene promoter (in Transcription of E2F targets under negative control by DREAM complex); DREAM complex binds the E2F1 gene promoter (in Transcription of E2F targets under negative control by DREAM complex); DREAM complex binds the RBL1 gene promoter (in Transcription of E2F targets under negative control by DREAM complex); DREAM complex binds the TOP2A gene promoter (in Transcription of E2F targets under negative control by DREAM complex)

Reaction 3: p130 (RBL2) binds Cyclin E/A:CDK2
Inputs: RBL2 + Cyclin E/A:CDK2
Outputs: RBL2:Cyclin E/A:CDK2
Compartment: nucleoplasm
p130 (RBL2) is able to bind complexes of CDK2 with either cyclin A or cyclin E through the cyclin-binding LFG motif within the pocket domain, which is conserved in p107 (RBL1) and p21/WAF1/Cip1 family of cyclin-dependent kinases. In addition to LFG motif, amino terminal region of p130 (RBL2), conserved in p107 (RBL1), is necessary for inhibition of CDK2 kinase activity. Presence of E2F is not required for this interaction.
Where:
  Cyclin E/A:CDK2 = complex of Cdk2, Cyclin E/A
  Cyclin E/A = any of CCNA, Cyclin E
  CCNA = any of CCNA1, CCNA2
  Cyclin E = any of CCNE2, CCNE1
  RBL2:Cyclin E/A:CDK2 = complex of RBL2, Cyclin E/A:CDK2
Evidence (PubMed): 9199292

Reaction 4: p107 (RBL1) binds CyclinE/A:CDK2
Inputs: Cyclin E/A:CDK2 + RBL1
Outputs: RBL1:Cyclin E/A:CDK2
Compartment: nucleoplasm
p107 (RBL1) is able to bind complexes of CDK2 with either cyclin A or cyclin E, through cyclin-binding LFG motif in the pocket domain, which is conserved in p130 (RBL2) and p21/WAF1/Cip1 family of cyclin-dependent kinase inhibitors. In addition to the LFG motif, the amino terminal sequence conserved in the p107 (RBL1) and p130 (RBL2) is needed for inhibition of CDK2 kinase activity. Presence of E2F is not required for this interaction.
Where:
  RBL1:Cyclin E/A:CDK2 = complex of Cyclin E/A:CDK2, RBL1
Evidence (PubMed): 9199292
Follows, from another pathway: RBL1 gene expression is repressed by the DREAM complex (in Transcription of E2F targets under negative control by DREAM complex)

Reaction 5: Recruitment of HDAC1 by p107 (RBL1)
Inputs: p107:E2F4:DP1/2 + HDAC1
Outputs: HDAC1:p107:E2F4:DP1/2
Compartment: nucleoplasm
p107 (RBL1) in complex with E2F4 and DP1 or DP2 recruits histone deacetylase HDAC1 (possibly in complex with other chromatin modification proteins) through LXCXE-like motif, shared by pocket proteins, to repress transcription of E2F target genes in early G1.
Where:
  p107:E2F4:DP1/2 = complex of TFDP1,TFDP2, E2F4, RBL1
  HDAC1:p107:E2F4:DP1/2 = complex of p107:E2F4:DP1/2, HDAC1
Evidence (PubMed): 9724731
Leads on, in another pathway, to: The complex of HDAC1, RBL1 and E2F4 or HDAC1, RBL2, E2F4 or E2F5 binds MYBL2 gene promoter (in Transcription of E2F targets under negative control by p107 (RBL1) and p130 (RBL2) in complex with HDAC1); The complex of HDAC1, RBL1 and E2F4 or HDAC1, RBL2, E2F4 or E2F5 binds CDK1 gene promoter (in Transcription of E2F targets under negative control by p107 (RBL1) and p130 (RBL2) in complex with HDAC1); The complex of HDAC1, RBL1 and E2F4 or HDAC1, RBL2, E2F4 or E2F5 binds CCNA2 gene promoter (in Transcription of E2F targets under negative control by p107 (RBL1) and p130 (RBL2) in complex with HDAC1); The complex of HDAC1, RBL1 and E2F4 or HDAC1, RBL2, E2F4 or E2F5 binds E2F1 gene promoter (in Transcription of E2F targets under negative control by p107 (RBL1) and p130 (RBL2) in complex with HDAC1)

Reaction 6: p130 (RBL2) in complex with E2F4/5:DP1/2 binds to cyclin E/A:CDK2
Inputs: p130:E2F4/5:DP1/2 + Cyclin E/A:CDK2
Outputs: RBL2:E2F4/5:DP1/2:Cyclin E/A:CDK2
Compartment: nucleoplasm
p130 (RBL2) in complex with E2F4/5 and DP1/2 binds to cyclin A or cyclin E in complex with CDK2 through its conserved LFG pocket domain motif and amino terminus, leading to inhibition of CDK2 kinase activity and suppression of cellular growth.
Where:
  RBL2:E2F4/5:DP1/2:Cyclin E/A:CDK2 = complex of p130:E2F4/5:DP1/2, Cyclin E/A:CDK2
Evidence (PubMed): 9199292

Reaction 7: Recruitment of HDAC1 by p130 (RBL2)
Inputs: p130:E2F4/5:DP1/2 + HDAC1
Outputs: HDAC1:RBL2:E2F4/5:DP1/2
Compartment: nucleoplasm
p130 (RBL2) in complex with E2F4 or E2F5 and DP1 or DP2 recruits histone deacetylase HDAC1, probably in complex with other chromatin modification factors, and represses transcription of E2F target promoters during G0 in quiescent cells.
Where:
  HDAC1:RBL2:E2F4/5:DP1/2 = complex of p130:E2F4/5:DP1/2, HDAC1
Evidence (PubMed): 9724731
Leads on, in another pathway, to: The complex of HDAC1, RBL1 and E2F4 or HDAC1, RBL2, E2F4 or E2F5 binds MYBL2 gene promoter (in Transcription of E2F targets under negative control by p107 (RBL1) and p130 (RBL2) in complex with HDAC1); The complex of HDAC1, RBL1 and E2F4 or HDAC1, RBL2, E2F4 or E2F5 binds CDK1 gene promoter (in Transcription of E2F targets under negative control by p107 (RBL1) and p130 (RBL2) in complex with HDAC1); The complex of HDAC1, RBL1 and E2F4 or HDAC1, RBL2, E2F4 or E2F5 binds CCNA2 gene promoter (in Transcription of E2F targets under negative control by p107 (RBL1) and p130 (RBL2) in complex with HDAC1); The complex of HDAC1, RBL1 and E2F4 or HDAC1, RBL2, E2F4 or E2F5 binds E2F1 gene promoter (in Transcription of E2F targets under negative control by p107 (RBL1) and p130 (RBL2) in complex with HDAC1)

Reaction 8: p107 (RBL1) in complex with E2F4:DP1/2 binds to cyclin E/A:CDK2
Inputs: p107:E2F4:DP1/2 + Cyclin E/A:CDK2
Outputs: RBL1:E2F4:DP1/2:Cyclin E/A:CDK2
Compartment: nucleoplasm
p107 (RBL1) in complex with E2F4 and DP1/2 binds to cyclin A or cyclin E in complex with CDK2 through its conserved LFG pocket domain motif and amino terminus, leading to inhibition of CDK2 kinase activity and suppression of cellular growth.
Where:
  RBL1:E2F4:DP1/2:Cyclin E/A:CDK2 = complex of p107:E2F4:DP1/2, Cyclin E/A:CDK2
Evidence (PubMed): 9199292

Participating genes (sub-pathways included) (27): CCNA1, CCNA2, CCNE1, CCNE2, CDC25A, CDC6, CDK1, CDK2, DYRK1A, E2F1, E2F4, E2F5, HDAC1, LIN37, LIN52, LIN54, LIN9, MAX, MYBL2, MYC, PCNA, RBBP4, RBL1, RBL2, TFDP1, TFDP2, TOP2A